mmu-miR-363-5p
Mus musculus, miRTarBase

Content: experimentally tested microRNA to target interactions; genes are those of the organism named

Weak evidence from HITS-CLIP, PMID 21258322 (60):
- Paxip1 (PAX interacting (with transcription-activation domain) protein 1)
- Senp5 (SUMO/sentrin specific peptidase 5)
- Mapre1 (microtubule-associated protein, RP/EB family, member 1)
- Plin3 (perilipin 3)
- Smco1 (single-pass membrane protein with coiled-coil domains 1)
- Rbms2 (RNA binding motif, single stranded interacting protein 2)
- Dll3 (delta like canonical Notch ligand 3)
- Gipc1 (GIPC PDZ domain containing family, member 1)
- Dynll1 (dynein light chain LC8-type 1)
- Svopl (SV2 related protein homolog (rat)-like)
- Rfxank (regulatory factor X-associated ankyrin-containing protein)
- Fut4 (fucosyltransferase 4)
- Efr3b (EFR3 homolog B)
- Ppargc1a (peroxisome proliferative activated receptor, gamma, coactivator 1 alpha)
- Epb42 (erythrocyte membrane protein band 4.2)
- Knop1 (lysine rich nucleolar protein 1)
- Gpr157 (G protein-coupled receptor 157)
- Ttc23 (tetratricopeptide repeat domain 23)
- Man2a2 (mannosidase 2, alpha 2)
- Nop16 (NOP16 nucleolar protein)
- Rasl12 (RAS-like, family 12)
- Gngt1 (guanine nucleotide binding protein (G protein), gamma transducing activity polypeptide 1)
- Git2 (GIT ArfGAP 2)
- Birc5 (baculoviral IAP repeat-containing 5)
- C5ar2 (complement component 5a receptor 2)
- Med18 (mediator complex subunit 18)
- Hnrnpab (heterogeneous nuclear ribonucleoprotein A/B)
- Polr1b (polymerase (RNA) I polypeptide B)
- Cnnm3 (cyclin M3)
- Strbp (spermatid perinuclear RNA binding protein)
- Tspan31 (tetraspanin 31)
- Cyb5d2 (cytochrome b5 domain containing 2)
- Tnfrsf26 (tumor necrosis factor receptor superfamily, member 26)
- Mrgprb1 (MAS-related GPR, member B1)
- Airim (AFG2 interacting ribosome maturation factor)
- Aco1 (aconitase 1)
- Slc25a51 (solute carrier family 25, member 51)
- Abcc9 (ATP-binding cassette, sub-family C member 9)
- Tox4 (TOX high mobility group box family member 4)
- Stxbp5l (syntaxin binding protein 5-like)
- Nfatc4 (nuclear factor of activated T cells, cytoplasmic, calcineurin dependent 4)
- Mmachc (methylmalonic aciduria cblC type, with homocystinuria)
- 4930519G04Rik (RIKEN cDNA 4930519G04 gene)
- Slc28a3 (solute carrier family 28 (sodium-coupled nucleoside transporter), member 3)
- Ostf1 (osteoclast stimulating factor 1)
- Spib (Spi-B transcription factor (Spi-1/PU.1 related))
- Ift56 (intraflagellar transport 56)
- Fam219b (family with sequence similarity 219, member B)
- Ca5b (carbonic anhydrase 5B)
- Ccdc127 (coiled-coil domain containing 127)
- Ufd1 (ubiquitin recognition factor in ER-associated degradation 1)
- Zfp933 (zinc finger protein 933)
- Lrrc58 (leucine rich repeat containing 58)
- Cts8 (cathepsin 8)
- Eif2b1 (eukaryotic translation initiation factor 2B, subunit alpha)
- Pctp (phosphatidylcholine transfer protein)
- Nploc4 (NPL4 homolog, ubiquitin recognition factor)
- Mzt1 (mitotic spindle organizing protein 1)
- Irgm2 (immunity-related GTPase family M member 2)
- Tnfrsf10b (tumor necrosis factor receptor superfamily, member 10b)

Weak evidence from HITS-CLIP, PMID 23142080 (4):
Abce1, Ttn, Magt1, Gfap

Weak evidence from HITS-CLIP, PMID 25083871 (7):
Evi2b, Nmrk2, Nup133, Pde4c, Pfas, Rab11b, Slc3a2
